# RNF4 (ring finger protein 4)

Organism: Homo sapiens
Source: CollecTRI2
Regulator class: candidate transcription cofactor
Content: signed links from curated resources and from text mining of abstracts (ExTRI2); counts in brackets are statements of an increase or a decrease

Activated targets (10):
- BMP6 (bone morphogenetic protein 6): ExTRI2; PMID 36153321
- CTNNB1 (catenin beta 1): ExTRI2; PMID 27653698
- EIF2A (eukaryotic translation initiation factor 2A): ExTRI2; PMID 32360601
- GCH1 (GTP cyclohydrolase 1): ExTRI2; PMID 15496512
- HSPA1A (heat shock protein family A (Hsp70) member 1A): ExTRI2; PMID 19779455
- JUN (Jun proto-oncogene, AP-1 transcription factor subunit): ExTRI2; PMID 27653698
- MMP3 (matrix metallopeptidase 3): ExTRI2; PMID 10849425
- MYC (MYC proto-oncogene, bHLH transcription factor): ExTRI2; PMID 27653698
- NR1H4 (nuclear receptor subfamily 1 group H member 4): ExTRI2; PMID 28201649
- RGMB (repulsive guidance molecule BMP co-receptor b): ExTRI2; PMID 36153321

Repressed targets (16):
- RBFOX2 (RNA binding fox-1 homolog 2): ExTRI2; PMID 23504328
- PIM1 (Pim-1 proto-oncogene, serine/threonine kinase): ExTRI2; PMID 28620180
- TAB2 (TGF-beta activated kinase 1 (MAP3K7) binding protein 2): ExTRI2 (0 up, 2 down); PMID 26299341
- BRCA1 (BRCA1 DNA repair associated): ExTRI2; PMID 37735495
- CENPI (centromere protein I): ExTRI2; PMID 20212317
- COLQ (collagen like tail subunit of asymmetric acetylcholinesterase): ExTRI2; PMID 23504328
- TGFB1 (transforming growth factor beta 1): ExTRI2; PMID 26517826
- MAP3K7 (mitogen-activated protein kinase kinase kinase 7): ExTRI2; PMID 34071450
- CDKN1B (cyclin dependent kinase inhibitor 1B): ExTRI2; PMID 35926659
- KCNH2 (potassium voltage-gated channel subfamily H member 2): ExTRI2; PMID 28525371
- BLM (BLM RecQ like helicase): ExTRI2; PMID 34868226, 37735495
- HTT (huntingtin): ExTRI2 (0 up, 2 down); PMID 30279700
- NFE2L2 (NFE2 like bZIP transcription factor 2): ExTRI2; PMID 23543742
- BARD1 (BRCA1 associated RING domain 1): ExTRI2 (0 up, 2 down); PMID 29180619, 37735495
- TRPS1 (transcriptional repressor GATA binding 1): ExTRI2 (0 up, 2 down); PMID 12885770
- NDRG2 (NDRG family member 2): ExTRI2; PMID 27072586

Targets with no sign in the literature, given a positive sign by the database's default rules (19):
- BTAF1 (B-TFIID TATA-box binding protein associated factor 1): ExTRI2; PMID 23550137
- CFTR (CF transmembrane conductance regulator): ExTRI2; PMID 23155000, 23809253
- EME1 (essential meiotic structure-specific endonuclease 1): ExTRI2; PMID 33184279
- EPAS1 (endothelial PAS domain protein 1): ExTRI2; PMID 20026589
- KDM5B (lysine demethylase 5B): ExTRI2; PMID 23970103
- KIF23 (kinesin family member 23): ExTRI2; PMID 28951443
- MDC1 (mediator of DNA damage checkpoint 1): ExTRI2; PMID 28275011
- MIS18BP1 (MIS18 binding protein 1): ExTRI2; PMID 28951443
- NR4A1 (nuclear receptor subfamily 4 group A member 1): ExTRI2; PMID 28622293
- NSMCE2 (NSE2 SUMO ligase component of SMC5/6 complex): ExTRI2; PMID 29180619
- PARP1 (poly(ADP-ribose) polymerase 1): ExTRI2; PMID 19779455
- PATZ1 (POZ/BTB and AT hook containing zinc finger 1): ExTRI2; PMID 10713105
- PIAS1 (protein inhibitor of activated STAT 1): ExTRI2; PMID 29180619
- PIAS2 (protein inhibitor of activated STAT 2): ExTRI2; PMID 29180619
- PIAS3 (protein inhibitor of activated STAT 3): ExTRI2; PMID 29180619
- PML (PML nuclear body scaffold): ExTRI2; PMID 27343429
- POLR2A (RNA polymerase II subunit A): ExTRI2; PMID 31784551
- UBE2I (ubiquitin conjugating enzyme E2 I): ExTRI2; PMID 29180619
- ZNF451 (zinc finger protein 451): ExTRI2; PMID 29180619
